exoc5 (ZFIN:ZDB-GENE-080204-126)
GO-CAM causal activity model. Organism: Danio rerio.

Annotated activities:
- exoc5 acts causally upstream of or within cilium assembly [genetic interaction: PMID 26582389]
- exoc5 acts causally upstream of or within melanosome transport [mutant phenotype: PMID 26024121]
- exoc5 acts causally upstream of or within photoreceptor cell outer segment organization [mutant phenotype: PMID 28729419]
- exoc5 acts causally upstream of or within retina layer formation [mutant phenotype: PMID 28729419]
- exoc5 acts causally upstream of or within determination of left/right symmetry [genetic interaction: PMID 21490950]
- exoc5 acts causally upstream of or within photoreceptor cell development [mutant phenotype: PMID 26024121]
- exoc5 acts causally upstream of or within pronephros development [mutant phenotype: PMID 21490950]
- exoc5 acts causally upstream of or within kidney development [genetic interaction: PMID 23766535]
- exoc5 acts causally upstream of or within retina development in camera-type eye [mutant phenotype: PMID 26024121]
- exoc5 acts causally upstream of or within photoreceptor cell maintenance [mutant phenotype: PMID 26024121]